SynGO synapse annotation of Clstn3
Organism: Mus musculus
Type: Gene Ontology causal activity model
Rationale: Fig.5: "At the electron-microscopic level, immunoreactivity for both calsyntenin-2 and -3 was most prominent in the postsynaptic specializations of asymmetric (Type I) synapses with both axodendritic and axospinous localization (Figs. 4E-4G and 5E-5H). Sections through the proximal dendrites revealed also strong immunolabeling of some internal membraneous organelles (Fig. 4G). In sections through the neuronal somas, calsyntenin-2 and -3 immunoreactivity was also found on the membranes of the endoplasmic reticulum and the Golgi apparatus. Occasionally, patchy staining of the somal and dendritic plasmamembrane was found (not shown)." - Based on the known transmembrane topology of the protein, the "integral component of ... membrane" term was chosen.. Experimental description: - "Immunolocalization of calsyntenin-3 in somatosensory (A) and cerebellar (C) cortex of adult mouse brain..."

Annotated activities:
1. activity of Clstn3 [PMID 12498782]
   occurs in: postsynaptic density membrane (part of glutamatergic synapse (part of neocortex)) [PMID 12498782]

2. activity of Clstn3 [PMID 12498782]
   occurs in: postsynaptic density membrane (part of glutamatergic synapse (part of cerebellum)) [PMID 12498782]

3. activity of Clstn3 [PMID 12498782]
   occurs in: postsynaptic density membrane (part of glutamatergic synapse (part of hippocampal formation)) [PMID 12498782]

Gene products: Clstn3